Regulon: TPP regulon
Species: Burkholderia pseudomallei K96243
Database: RegPrecise 3
Biological process: Thiamine biosynthesis
Effector: Thiamine pyrophosphate
Regulator family: RF00059
Regulog: TPP - Burkholderia
Regulator type: RNA regulatory element
Size: 6 genes in 3 operons
Method: comparative genomics reconstruction; positions are relative to the first gene's start codon

Regulated operons:
Operon thiO-thiS-thiG-thiE
  Element: GCCGACGAAACAGGG... at -364 (score 50.2)
  thiO (BPSL3154): Glycine oxidase ThiO (EC 1.4.3.19)
  thiS (BPSL3153): Sulfur carrier protein ThiS
  thiG (BPSL3152): Thiazole biosynthesis protein ThiG
  thiE (BPSL3151): Thiamin-phosphate pyrophosphorylase (EC 2.5.1.3)
Operon emrE
  Element: CCCGGCCATCAGGGG... at -175 (score 61)
  emrE (BPSS1111): Multidrug resistance efflux transporter EmrE
Operon thiC
  Element: CTTGCTAACGCGGGG... at -241 (score 59)
  thiC (BPSL1290): Thiamin biosynthesis protein ThiC
